Rps4x (MGI:MGI:98158)
Organism: Mus musculus
Type: Gene Ontology causal activity model

Other statements:
- Rps4x (part of small ribosomal subunit) [sequence alignment: PMID 8139551]